Mitochondrial NAD+/NADH Redox State and Diabetic Cardiomyopathy
Mitochondrial NAD+/NADH Redox State and Diabetic Cardiomyopathy. Jessica M. Berthiaume, et al. Antioxid Redox Signal. 2019 Jan 20;30(3):375-398. PMC6306679, F2

Metabolism of fuel substrates drives the levels of reduced equivalents (NADH and NADPH) in normal cardiomyocytes. Normal adult heart obtains 40% of energy from metabolism of glucose, lactate, and ketones (mainly βHB), with the remaining 60% delivered from FA oxidation (). Glucose uptake into cardiomyocytes is insulin dependent, whereas FA and βHB uptake is not hormonally regulated, and is driven by their bloodstream availability (FAcirc, βHBcirc) (, ). Glucose enters cardiomyocytes predominantly via the insulin-dependent glucose transporter 4 (GLUT4), and it follows multiple metabolic pathways including glycolysis, glycogen synthesis, and polyol pathway (with sorbitol and fructose formation), or is shuttled into the hexosamine biosynthetic or pentose phosphate pathways (with 6-Phosphogluconate, 6-PG, and ribulose 5-phosphate formation). Pyruvate is either converted to lactate or transported into mitochondria via the MPC, and converted by PDH to acetyl-CoA (AcCoA) for the TCA cycle. PDH is inhibited by pyruvate kinase (PDK4) that is activated by an excess of AcCoA and NADH. For simplicity, fluxes through glycogen synthesis and hexosamine pathways are not shown. After entry into cardiomyocytes (via CD36 and FA translocase, FAT), long chain FA are activated to FA-CoA that is either esterified as triacylglycerol (stored in the cytosol, not shown) or enters the mitochondria via carnitine palmitoyltransferases (CPT1 and 2), and they are oxidized via FA β-oxidation. The end products of each FA β-oxidation cycle are NADH, FADH2, and acetyl-CoA, which are further oxidized by ETC complexes or TCA, respectively, ultimately leading to ATP synthesis via mitochondrial oxidative phosphorylation. FA β-oxidation is controlled at different steps, including the inhibitory effect of malonylCoA (formed from AcCoA via AcCoA carboxylase, ACC), FADH2/FAD+ and NADH/NAD+ redox ratios, and acetyl-CoA/CoA ratio, all of which are unfavorable to FA oxidation. MalonylCoA is degraded by MCD, thus releasing its inhibitory effect on CPT1. The control of FA β-oxidation provided by post-translational modifications of β-oxidation enzymes and their transcriptional regulation is not depicted in the figure. βHB is the main ketone body utilized by the heart as an energy fuel. Produced by the liver at rates that are proportional to FA oxidation and NADH/NAD+ ratio, βHB's cardiomyocyte uptake is facilitated by the monocarboxylate transporter 1 (MCT1). Within mitochondria, βHB is oxidized by mitochondrial βHB dehydrogenase (BDH1) to acetoacetate (AcAc) that is converted to acetoacetyl-CoA (AcAc-CoA) by the enzyme succinyl-CoA:3 oxoacid-CoA transferase (SCOT). AcAc-CoA is then converted to acetyl-CoA for TCA cycle. Mitochondrial NADH/NAD+ redox is unfavorable to the βHB oxidative flux (). Cardiac mitochondria can also fully metabolize branched chain amino acids (leucine, isoleucine, and valine), providing acetyl-CoA for the TCA cycle and succinyl-CoA for anaplerosis (not depicted in the figure). TCA cycle is a source of reducing equivalents in the form of NADH and NADPH. The figure depicts other sources of reducing equivalents. GDH converts glutamate to α-ketoglutarate that is coupled to either NAD+ or NADP+ reduction. Mitochondrial isoforms of MEs also can reduce NADP+ to NADPH. Mitochondrial oxidative phosphorylation provides more than 95% of the cardiac ATP (), with the remainder derived from glycolysis. Electrons are transferred from the reducing equivalents, NADH and FADH2, to oxygen by the ETC complexes, whereas an electrochemical gradient is built across the mitochondrial IM, which is used by the ATP synthase (complex V) to form ATP. Mitochondrial-generated ATP is transferred to the cytosol by the mitochondrial and cytosolic creatine kinases (CK) for contractile apparatus, sarcoplasmic reticulum Ca2+-ATPase, and other ion pumps. Components of the contractile apparatus and calcium handling are affected by oxidative damage (, ), supporting a close link between mitochondrial bioenergetics, redox state, and myocardial contraction. The inset represents an electron micrograph of cardiac muscle showing mouse interfibrillar mitochondria. For simplicity, the nicotinamide nucleotide transhydrogenase, a mitochondrial IM enzyme that reduces NADPH+ by oxidizing NADH and using the mitochondrial proton motive force, is not shown in this figure. The reduced NADH and NADPH are shown in red. βHB, β-hydroxybutyrate; CPT1, carnitine palmitoyltransferase 1; ETC, electron transport chain; GDH, glutamate dehydrogenase; IM, inner membrane; MCD, malonylCoA decarboxylase; ME, malic enzyme; MPC, mitochondrial pyruvate carrier; PDH, pyruvate dehydrogenase; TCA, tricarboxylic acid cycle. To see this illustration in color, the reader is referred to the web version of this article at www.liebertpub.com/ars
